MNXR115380: beta-N-acetylhexosaminidase

Reaction: an N-acetyl-beta-D-hexosamine + an alcohol = an N-acetyl-beta-D-hexosaminide + H2O
Not balanced or not checked.
Compounds:
- an N-acetyl-beta-D-hexosamine (MNXM19591; metacycM:N-acetyl-beta-D-hexosamines), C8H15NO6, charge 0, SMILES CC(=O)NC1C(O)C(O)[C@@H](CO)O[C@H]1O
- an alcohol (MNXM730846; metacycM:Alcohols), H4O*, charge 0, SMILES [H]O[*]([H])([H])[H]
- an N-acetyl-beta-D-hexosaminide (MNXM738510; metacycM:N-Acetyl-beta-D-Hexosaminides), C8H14NO6*, charge 0, SMILES [*]O[C@@H]1O[C@H](CO)C(O)C(O)C1NC(C)=O
- H2O (WATER; mnx:WATER), H2O, charge 0, SMILES [H]O[H]
EC numbers: 3.2.1.52 (beta-N-acetylhexosaminidase)

The same reaction in each source database:
- MetaCyc 3.2.1.52-RXN: an N-acetyl-beta-D-hexosaminide + H2O => an N-acetyl-beta-D-hexosamine + an alcohol
